Ankrah2021 - Genome scale metabolic model of Drosophila gut microbe Lactobacillus brevis (BioModels MODEL2002040005): Methionine biosynthesis
Organism: Levilactobacillus brevis
2 reactions and 3 genes.

- L-Cystathionine + H2O => L-Homocysteine + Ammonium + Pyruvate in the cytoplasm. Cystathionine b-lyase (EC 4.4.1.8), encoded by LbDm2_0218 or LbDm2_1031.
- 5-Methyltetrahydropteroyltri-L-glutamate + L-Homocysteine => L-Methionine + Tetrahydropteroyltri-L-glutamate in the cytoplasm. MTHPTGHM (EC 2.1.1.14), encoded by LbDm2_1071 or LbDm2_1071.

Genes: LbDm2_0218, LbDm2_1031, LbDm2_1071